Complex: NEO1-DOP1-MON2 golgi transporter complex
Organism: Saccharomyces cerevisiae S288C
Complex Portal accession: CPX-1028
Also called: P4-ATPase complex

Functions in vesicle trafficking within the Golgi/endosomal system to regulate retrograde recycling of cargoes from endosomes back to and within the Golgi. In contrast to the DOP1-MON2 interaction in humans, DOP1 weakly interacts with MON2 in yeast, and therefore the complex's role in membrane remodelling at the tubular endosomal network and the trans-Golgi network interface is unclear.

Properties: Complex is formed upon a strong interaction between NEO1 and MON2, as well as NEO1's interaction with DOP1's C-terminal.

Gene Ontology: endosome membrane (GO:0010008); ATPase-coupled intramembrane lipid transporter activity (GO:0140326); trans-Golgi network membrane organization (GO:0098629)

Components:
- NEO1 (Phospholipid-transporting ATPase NEO1, UniProt P40527)
- MON2 (Protein MON2, UniProt P48563), 2 copies
- DOP1 (Protein DOP1, UniProt Q03921), 2 copies

EC: 7.6.2.1
Evidence: biological system reconstruction evidence based on inference from background scientific knowledge used in manual assertion (ECO:0005547)
References: PMID 20477991, PMID 30213940, PMID 35388894